Schematic illustration of proposed pathway for omega-3 LCPUFA regulation of APN production via modulation of ER stress
Dietary ω-3 polyunsaturated fatty acids decrease retinal neovascularization by adipose–endoplasmic reticulum stress reduction to increase adiponectin. Zhongjie Fu, et al. Am J Clin Nutr. 2015 Apr;101(4):879-888. PMC4381778, FIGURE 7

Schematic illustration of proposed pathway for ω-3 LCPUFA regulation of APN production via modulation of ER stress. In ER, activated pERK-EIF2α pathway (an unfolded protein response) in adipocytes upregulates a central transcription factor CHOP, leading to inhibition of ERP44 synthesis, an essential ER protein involved in APN assembly and secretion. Phosphorylation of EIF2α and CHOP upregulation are attenuated with ω-3 LCPUFAs compared with ω-6 LCPUFAs, thereby increasing ERP44 protein concentrations and accelerating APN assembly to a higher-order form and secretion from adipocytes into circulation. Increased serum higher-order forms of APN in turn bind their receptors adipoR1 and adipoR2 in retinal endothelial cells and macrophages, mediating protective effects of ω-3 LCPUFAs on retinal vasculature in retinopathy. APN, adiponectin; CHOP, C/EBP homologous protein; EIF2α, eukaryotic initiation factor 2α ER, endoplasmic reticulum; HMW, high molecular weight; LCPUFA, long-chain PUFA.
